TRNA-queuosine biosynthesis in Bradyrhizobium sp. (strain BTAi1 / ATCC BAA-1182)

Class: tRNA modification

Member: S-adenosylmethionine:tRNA ribosyltransferase-isomerase, gene queA (BBta_4366), UniProt A5EJR4, EC 2.4.99.17
  7-aminomethyl-7-carbaguanosine(34) in tRNA + S-adenosyl-L-methionine = epoxyqueuosine(34) in tRNA + adenine + L-methionine + 2 H(+) [RHEA:32155]
  Location: Cytoplasm
  Function: Transfers and isomerizes the ribose moiety from AdoMet to the 7-aminomethyl group of 7-deazaguanine (preQ1-tRNA) to give epoxyqueuosine (oQ-tRNA).
  Evidence for the pathway: by sequence model
Member: NADPH-dependent 7-cyano-7-deazaguanine reductase, gene queF (BBta_4472), UniProt A5EK14, EC 1.7.1.13
  7-aminomethyl-7-carbaguanine + 2 NADP(+) = 7-cyano-7-carbaguanine + 2 NADPH + 3 H(+) [RHEA:13409]
  Location: Cytoplasm
  Function: Catalyzes the NADPH-dependent reduction of 7-cyano-7-deazaguanine (preQ0) to 7-aminomethyl-7-deazaguanine (preQ1).
  Evidence for the pathway: by sequence model
